Kinetic measurements of one enzymatic reaction
Rhodococcus sp.: amidase (EC 3.5.1.4). Source: Acyl transfer activity of an amidase from Rhodococcus sp. strain R312: formation of a wide range of hydroxamic acids (PMID 9687439).
  - forward direction; rate law Ping Pong Bi Bi; recombinant; pH 8, 22 °C; Km(L-Methioninamide) 0.0054 M, kcat 245 s^-1, concentration(unknown compound) 0.00165 mg/ml, concentration(Hydroxylamine) 0.5 M, Km(Hydroxylamine) 0.036 M, concentration(L-Methioninamide) 0.1 M

Reaction: Hydroxylamine + L-Methioninamide <-> NH3 + L-Methioninoylhydroxamic acid (SABIO-RK)
MetaNetX Reaction: MNXR129454